One subsystem of Lesiczka2024 - Genome-scale metabolic model of Rickettsia helvetica (BioModels MODEL2404170002), a genome-scale metabolic model of Rickettsia helvetica: 6 reactions and 5 genes.
The model assigns no subsystems; reactions are grouped by the KEGG pathway of their KEGG reaction, so a group may be only a fragment of its pathway.

1. Acetyl-CoA C-acetyltransferase, EC 2.3.1.9
   2 Acetyl-CoA <-> Acetoacetyl-CoA + CoA  (cytosol)
   Genes: Ir9_Rh_00257 or Ir9_Rh_00258
   Rhea 21036, 21037; KEGG R00238; MetaNetX MNXR95194

2. 3 hydroxyacyl CoA dehydrogenase  acetoacetyl CoA, EC 1.1.1.35
   Acetoacetyl-CoA + H+ + NADH <-> S 3 Hydroxybutyryl CoA + NAD+  (cytosol)
   Genes: Ir9_Rh_01521
   Rhea 30799, 30800; KEGG R01975; MetaNetX MNXR100541

3. 3 hydroxyacyl CoA dehydratase  3 hydroxybutanoyl CoA, EC 4.2.1.150, 4.2.1.17, 4.2.1.55
   S 3 Hydroxybutyryl CoA <-> Crotonoyl-CoA + H2O  (cytosol)
   Rhea 26558, 26559; KEGG R03026; MetaNetX MNXR97883

4. 5-aminopentanoate:2-oxoglutarate aminotransferase, EC 2.6.1.48
   5-Aminopentanoate + 2-Oxoglutarate <-> L-Glutamate + 5-Oxopentanoate  (cytosol)
   Rhea 10212, 10213; KEGG R02274; MetaNetX MNXR95904

5. Glutarate-semialdehyde:NAD+ oxidoreductase, EC 1.2.1.20
   H2O + NAD+ + 5-Oxopentanoate <-> Glutarate + 2 H+ + NADH  (cytosol)
   Genes: Ir9_Rh_01249
   Rhea 12064, 12065; KEGG R02401; MetaNetX MNXR102248

6. Glutaryl-CoA synthetase, EC 6.2.1.6
   ATP + CoA + Glutarate -> ADP + Glutaryl-CoA mitochondria + Phosphate  (cytosol)
   Genes: Ir9_Rh_01223
   Rhea 14169, 14170; KEGG R02402; MetaNetX MNXR100212

Genes: Ir9_Rh_00257, Ir9_Rh_00258, Ir9_Rh_01223, Ir9_Rh_01521, Ir9_Rh_01249

Subsystem: Lysine degradation